Text mining of the figure suggests these Homo sapiens genes: TH, CYP7A1, BAS

Caption: Illustrated summary of the proposed roles of hepatic and intestinal FXR signaling pathways in TPHP-induced bile acid metabolic disorder and MASLD development in mice, based on the findings of this study. Note: BSH, bile salt hydrolase; DG, diacylglycerol; FAs, fatty acids; FXR, farnesoid X receptor; TG, triacylglycerol. The graph was created using BioRender.com
Paper: Evaluation of FXR Activity in Pollutants Identified in Sewage Sludge and Subsequent in Vitro and in Vivo Characterization of Metabolic Effects of Triphenyl Phosphate. Yi Yang, et al. Environ Health Perspect. 2025 Apr;133(3-4). PMC12010937, F7
Pathway figure: Illustrated summary of the proposed roles of hepatic and intestinal FXR signaling pathways in TPHP-induced bile acid metabolic disorder and MASLD development in mice, based on the findings of this study
